# Apom, apolipoprotein M (Rattus norvegicus)

Lipid-related gene in the LIPID MAPS Proteome Database (LMP012654). Gene ID 55939. UniProt P14630.

Alternate names: apolipoprotein M; apo-M; protein Px;
Map Location: 20p12
Summary: human homolog is a lipoprotein associated with high density lipoprotein (HDL) particles [RGD, Feb 2006]
Function: Probably involved in lipid transport. Can bind sphingosine-1-phosphate, myristic acid, palmitic acid and stearic acid, retinol, all-trans-retinoic acid and 9-cis-retinoic acid (By similarity)
Similarity: Belongs to the calycin superfamily. Lipocalin family. Highly divergent
Subcellular Location: Secreted. Note=Associated with HDL.
Tissue Specificity: Expressed by the liver; secreted in plasma.
GO function: antioxidant activity (IEA); lipid transporter activity (IEA); phospholipid binding (IEA)
GO process: cholesterol efflux (IEA); high-density lipoprotein particle assembly (IEA); high-density lipoprotein particle clearance (IEA); high-density lipoprotein particle remodeling (IEA); lipoprotein metabolic process (IEA); negative regulation of plasma lipoprotein particle oxidation (IEA); response to glucose (IEP); reverse cholesterol transport (IEA)
GO component: discoidal high-density lipoprotein particle (IEA); extracellular space (IDA); extracellular vesicular exosome (IEA); low-density lipoprotein particle (IEA); spherical high-density lipoprotein particle (IEA); very-low-density lipoprotein particle (IEA)
Domains: Apolipoprotein M; Calycin; Calycin-like